MNXR201706: reaction in the MetaNetX namespace

Reaction: taurocholate [side 1] + L-glutamate [side 2] = taurocholate [side 2] + L-glutamate [side 1]
Mass and charge balanced. Transport between compartments.

The same reaction in each source database:
- Rhea 72307: taurocholate(out) + L-glutamate(in) = taurocholate(in) + L-glutamate(out)
